Compound: Piperonyl butoxide
KEGG compound C18880

## Properties
Formula: C19H30O5
Exact mass: 338.2093
Mol weight: 338.44

## Classification
Pesticides > Pesticides > Others > Synergist

## Comment
Same as: D08383

## Cross-references
CAS: 51-03-6
PubChem: 124489552
ChEBI: 32687
